C20822 (cpd31379) in ModelSEED biochemistry

formula C10H14N2O3S, charge 0, mass 242.0725; SMILES C=C1C(=O)N2C1CC(SCC[NH3+])C2C(=O)[O-]; InChIKey KSIWNEBGZFZJRN-UHFFFAOYSA-N

Synonyms: Carbapenem biosynthesis intermediate 3

KEGG C20822

Formed in:
- C20818 => 2 H+ + C20822 (rxn40483)
Consumed in:
- S-Adenosyl-L-methionine + C20822 <=> S-Adenosyl-homocysteine + H+ + C20823 (rxn40484)
- C20822 => Northienamycin (rxn40486)